DYNC2LI1: pathway-derived functional interactions
Reactome functional interaction network. Organism: Homo sapiens.

- DYNC2LI1 is functionally linked, without direction, to [same complex, shared input] CLUAP1, IFT122, IFT140, IFT172, IFT20, IFT22, IFT25, IFT27, IFT43, IFT46, IFT52, IFT56, IFT57, IFT70B, IFT74, IFT80, IFT81, IFT88, KIF3A, KIF3B, KIF3C, KIFAP3, TRAF3IP1, TTC21B, WDR19, WDR35.
- DYNC2LI1 is functionally linked, without direction, to [same complex] DYNC2H1, DYNC2I1, DYNC2I2, DYNLL1, DYNLL2, DYNLRB1, DYNLRB2.